PFN3
Organism: Homo sapiens
Identifier: P60673
Protein name: Profilin-3

Regulation collected from pathway and interaction resources:
Signalling regulators without a cited paper, each activates PFN3: APBB1IP, CYB5R3, DBF4B, DIPK2A [KEGG]; DIAPH1 [KEGG, Wang]; DIAPH2 [Wang]

Intercellular roles and location: intracellular